Reaction: NADPH + O2 + Valencene <-> H+ + H2O + NADP+ + alpha-Nootkatol (SABIO-RK)

Hyoscyamus muticus: premnaspirodiene oxygenase (EC 1.14.14.151), CYP71D55 (A6YIH8). Source: Functional characterization of premnaspirodiene oxygenase, a cytochrome P450 catalyzing regio- and stereo-specific hydroxylations of diverse sesquiterpene substrates (PMID 17715131).
  NADPH + O2 + Valencene => alpha-Nootkatol + NADP+ + H+ + H2O; rate law Michaelis-Menten; recombinant; 30 °C; concentration(unknown compound) 9e-08 M, kcat/Km(Valencene) 1e+04 M^-1 s^-1, Km(Valencene) 1.15e-05 ± 1.9e-06 M, kcat 0.1 ± 0.01 s^-1, concentration(Valencene) 6e-06 to 0.0001 M, concentration(NADPH) 0.0024 M